nonanoyl-AMP (cpd39247) in ModelSEED biochemistry

formula C19H29N5O8P, charge -1; SMILES CCCCCCCCC(=O)OP(=O)([O-])OC[C@H]1O[C@@H](n2cnc3c(N)ncnc32)[C@H](O)[C@@H]1O; InChIKey ACFJGALADOEHQX-BGIGGGFGSA-M

ChEBI 166985

Formed in:
- ATP + H+ + Nonanoate <=> PPi + nonanoyl-AMP (rxn56061)
Consumed in:
- CoA + nonanoyl-AMP <=> AMP + H+ + Nonanoyl-CoA (rxn56062)